Thiamine metabolism
KEGG reference pathway map00730
Class: Metabolism > Metabolism of cofactors and vitamins

Thiamine biosynthesis, prokaryotes, AIR (+ DXP/tyrosine) => TMP/TPP (module M00127)
1) Sulfur-carrier protein => Adenylyl-[sulfur-carrier protein]. Reaction R07459: Sulfur-carrier protein + ATP <=> Adenylyl-[sulfur-carrier protein] + Diphosphate [EC 2.7.7.73, 2.7.7.80]. Catalysed by sulfur carrier protein ThiS adenylyltransferase (thiF, K03148). Genes: E. coli thiF.
2) Adenylyl-[sulfur-carrier protein] => Thiocarboxy-[sulfur-carrier protein]. Reaction R07461: [Enzyme]-S-sulfanylcysteine + Adenylyl-[sulfur-carrier protein] + Reduced acceptor <=> AMP + Thiocarboxy-[sulfur-carrier protein] + [Enzyme]-cysteine + Acceptor [EC 2.8.1.11, 2.8.1.4]. Catalysed by tRNA uracil 4-sulfurtransferase (thiI, K03151). Genes: E. coli thiI.
3) New starting compound: L-Tyrosine => Iminoglycine. Reaction R10246: L-Tyrosine + S-Adenosyl-L-methionine + Reduced acceptor <=> Iminoglycine + 4-Cresol + 5'-Deoxyadenosine + L-Methionine + Acceptor [EC 4.1.99.19]. Catalysed by 2-iminoacetate synthase (thiH, K03150). Genes: E. coli thiH.
4) 1-Deoxy-D-xylulose 5-phosphate + Iminoglycine + Thiocarboxy-[sulfur-carrier protein] => 2-[(2R,5Z)-2-Carboxy-4-methylthiazol-5(2H)-ylidene]ethyl phosphate. Reaction R10247: 1-Deoxy-D-xylulose 5-phosphate + Iminoglycine + Thiocarboxy-[sulfur-carrier protein] <=> 2-[(2R,5Z)-2-Carboxy-4-methylthiazol-5(2H)-ylidene]ethyl phosphate + Sulfur-carrier protein + 2 H2O [EC 2.8.1.10]. Catalysed by thiazole synthase (thiG, K03149). Genes: E. coli thiG.
5) Reaction R09977: 2-[(2R,5Z)-2-Carboxy-4-methylthiazol-5(2H)-ylidene]ethyl phosphate <=> 2-(2-Carboxy-4-methylthiazol-5-yl)ethyl phosphate [EC 5.3.99.10]. Catalysed by thiazole tautomerase (transcriptional regulator TenI) (tenI, K10810).
6) New starting compound: Aminoimidazole ribotide => 4-Amino-2-methyl-5-(phosphooxymethyl)pyrimidine. Reaction R03472: Aminoimidazole ribotide + S-Adenosyl-L-methionine <=> 4-Amino-2-methyl-5-(phosphooxymethyl)pyrimidine + 5'-Deoxyadenosine + L-Methionine + Formate + CO [EC 4.1.99.17]. Catalysed by phosphomethylpyrimidine synthase (thiC, K03147). Genes: Arabidopsis THIC; E. coli thiC.
7) 4-Amino-2-methyl-5-(phosphooxymethyl)pyrimidine => 4-Amino-5-hydroxymethyl-2-methylpyrimidine diphosphate. Reaction R04509: ATP + 4-Amino-2-methyl-5-(phosphooxymethyl)pyrimidine <=> ADP + 4-Amino-5-hydroxymethyl-2-methylpyrimidine diphosphate [EC 2.7.4.7]. Catalysed by hydroxymethylpyrimidine/phosphomethylpyrimidine kinase / thiaminase (THI20, K00877); hydroxymethylpyrimidine/phosphomethylpyrimidine kinase (thiD, K00941); hydroxymethylpyrimidine kinase / phosphomethylpyrimidine kinase / thiamine-phosphate diphosphorylase (thiDE, K14153); hydroxymethylpyrimidine kinase / phosphomethylpyrimidine kinase / thiamine-phosphate diphosphorylase (thiDN, K21219). Genes: budding yeast THI20, THI21; Arabidopsis TH1; E. coli thiD.
8) 4-Amino-5-hydroxymethyl-2-methylpyrimidine diphosphate + 2-(2-Carboxy-4-methylthiazol-5-yl)ethyl phosphate => Thiamin monophosphate. Reaction R10712: 4-Amino-5-hydroxymethyl-2-methylpyrimidine diphosphate + 2-(2-Carboxy-4-methylthiazol-5-yl)ethyl phosphate <=> Thiamin monophosphate + Diphosphate + CO2 [EC 2.5.1.3]. Catalysed by thiamine-phosphate pyrophosphorylase (thiE, K00788); hydroxymethylpyrimidine kinase / phosphomethylpyrimidine kinase / thiamine-phosphate diphosphorylase (thiDE, K14153); thiamine-phosphate diphosphorylase / hydroxyethylthiazole kinase (THI6, K14154); hydroxymethylpyrimidine kinase / phosphomethylpyrimidine kinase / thiamine-phosphate diphosphorylase (thiDN, K21219); thiamine-phosphate diphosphorylase (thiN, K21220). Genes: budding yeast THI6; Arabidopsis TH1; E. coli thiE.
9) Thiamin monophosphate => Thiamin diphosphate. Reaction R00617: ATP + Thiamin monophosphate <=> ADP + Thiamin diphosphate [EC 2.7.4.16]. Catalysed by thiamine-monophosphate kinase (thiL, K00946). Genes: E. coli thiL.

Thiamine biosynthesis, prokaryotes, AIR (+ DXP/glycine) => TMP/TPP (module M00895)
1) Sulfur-carrier protein => Adenylyl-[sulfur-carrier protein]. Reaction R07459 (thiF), as in step 1 of module M00127.
2) Adenylyl-[sulfur-carrier protein] => Thiocarboxy-[sulfur-carrier protein]. Reaction R07461 (thiI), as in step 2 of module M00127.
3) New starting compound: Glycine => Iminoglycine. Reaction R07463: Glycine + Oxygen <=> Iminoglycine + Hydrogen peroxide [EC 1.4.3.19]. Catalysed by glycine oxidase (thiO, K03153).
4) 1-Deoxy-D-xylulose 5-phosphate + Iminoglycine + Thiocarboxy-[sulfur-carrier protein] => 2-[(2R,5Z)-2-Carboxy-4-methylthiazol-5(2H)-ylidene]ethyl phosphate. Reaction R10247 (thiG), as in step 4 of module M00127.
5) 2-[(2R,5Z)-2-Carboxy-4-methylthiazol-5(2H)-ylidene]ethyl phosphate => 2-(2-Carboxy-4-methylthiazol-5-yl)ethyl phosphate. Reaction R09977 (tenI), as in step 5 of module M00127.
6) New starting compound: Aminoimidazole ribotide => 4-Amino-2-methyl-5-(phosphooxymethyl)pyrimidine. Reaction R03472 (thiC), as in step 6 of module M00127.
7) 4-Amino-2-methyl-5-(phosphooxymethyl)pyrimidine => 4-Amino-5-hydroxymethyl-2-methylpyrimidine diphosphate. Reaction R04509 (THI20, thiD, thiDE, thiDN), as in step 7 of module M00127.
8) 4-Amino-5-hydroxymethyl-2-methylpyrimidine diphosphate + 2-(2-Carboxy-4-methylthiazol-5-yl)ethyl phosphate => Thiamin monophosphate. Reaction R10712 (thiE, thiDE, THI6, thiDN, thiN), as in step 8 of module M00127.
9) Thiamin monophosphate => Thiamin diphosphate. Reaction R00617 (thiL), as in step 9 of module M00127.

Thiamine biosynthesis, plants, AIR (+ NAD+) => TMP/thiamine/TPP (module M00897)
1) Glycine + NAD+ => ADP-5-ethyl-4-methylthiazole-2-carboxylate. Reaction R10685: NAD+ + Glycine + [Protein]-L-cysteine <=> ADP-5-ethyl-4-methylthiazole-2-carboxylate + Nicotinamide + [Protein]-dehydroalanine + 3 H2O [EC 2.4.2.60]. Catalysed by cysteine-dependent adenosine diphosphate thiazole synthase (THI4, THI1, K03146). Genes: budding yeast THI4; Arabidopsis THI1.
2) ADP-5-ethyl-4-methylthiazole-2-carboxylate => 2-(2-Carboxy-4-methylthiazol-5-yl)ethyl phosphate. Reaction R10711: ADP-5-ethyl-4-methylthiazole-2-carboxylate + H2O <=> 2-(2-Carboxy-4-methylthiazol-5-yl)ethyl phosphate + AMP.
3) New starting compound: Aminoimidazole ribotide => 4-Amino-2-methyl-5-(phosphooxymethyl)pyrimidine. Reaction R03472 (thiC), as in step 6 of module M00127.
4) 4-Amino-2-methyl-5-(phosphooxymethyl)pyrimidine => 4-Amino-5-hydroxymethyl-2-methylpyrimidine diphosphate. Reaction R04509 (THI20, thiD, thiDE, thiDN), as in step 7 of module M00127.
5) 4-Amino-5-hydroxymethyl-2-methylpyrimidine diphosphate + 2-(2-Carboxy-4-methylthiazol-5-yl)ethyl phosphate => Thiamin monophosphate. Reaction R10712 (thiE, thiDE, THI6, thiDN, thiN), as in step 8 of module M00127.
6) Thiamin monophosphate => Thiamine. Reaction R02135: Thiamin monophosphate + H2O <=> Thiamine + Orthophosphate [EC 3.1.3.1, 3.1.3.100, 3.1.3.2]. Catalysed by alkaline phosphatase (ALP, phoA, K01077); acid phosphatase (PHO, K01078); ribosome biogenesis GTPase / thiamine phosphate phosphatase (rsgA, engC, K06949); low molecular weight phosphotyrosine protein phosphatase (ACP1, K14394); thiamine phosphate phosphatase / amino-HMP aminohydrolase (TH2, K22911); repressible acid phosphatase (PHO5_11_12, K23458). Genes: human ALPI, ALPL, ALPP, ALPG, ACP1; budding yeast PHO8, PHO3, DIA3, LTP1, PHO11, PHO5, PHO12; Arabidopsis emb1688, AT5G32470; E. coli phoA, rsgA.
7) Thiamine => Thiamin diphosphate. Reaction R00619: ATP + Thiamine <=> AMP + Thiamin diphosphate [EC 2.7.6.2]. Catalysed by thiamine pyrophosphokinase (thiN, TPK1, K00949). Genes: human TPK1; budding yeast THI80; Arabidopsis TPK1, TPK2.

Thiamine biosynthesis, pyridoxal-5P => TMP/thiamine/TPP (module M00898)
1) Glycine + NAD+ => ADP-5-ethyl-4-methylthiazole-2-carboxylate. Reaction R10685 (THI4), as in step 1 of module M00897.
2) ADP-5-ethyl-4-methylthiazole-2-carboxylate => 2-(2-Carboxy-4-methylthiazol-5-yl)ethyl phosphate. Reaction R10711, as in step 2 of module M00897.
3) New starting compound: Pyridoxal phosphate => 4-Amino-2-methyl-5-(phosphooxymethyl)pyrimidine. Reaction R10686: Pyridoxal phosphate + L-Histidine <=> 4-Amino-2-methyl-5-(phosphooxymethyl)pyrimidine. Catalysed by pyrimidine precursor biosynthesis enzyme (THI5, K18278). Genes: budding yeast THI13, THI5, THI11, THI12.
4) 4-Amino-2-methyl-5-(phosphooxymethyl)pyrimidine => 4-Amino-5-hydroxymethyl-2-methylpyrimidine diphosphate. Reaction R04509 (THI20, thiD, thiDE, thiDN), as in step 7 of module M00127.
5) 4-Amino-5-hydroxymethyl-2-methylpyrimidine diphosphate + 2-(2-Carboxy-4-methylthiazol-5-yl)ethyl phosphate => Thiamin monophosphate. Reaction R10712 (thiE, thiDE, THI6, thiDN, thiN), as in step 8 of module M00127.
6) Thiamin monophosphate => Thiamine. Reaction R02135 (ALP, PHO, rsgA, ACP1, TH2, PHO5_11_12), as in step 6 of module M00897.
7) Thiamine => Thiamin diphosphate. Reaction R00619 (thiN), as in step 7 of module M00897.

Thiamine biosynthesis, archaea, AIR (+ NAD+) => TMP/TPP (module M00896)
1) Glycine + NAD+ => ADP-5-ethyl-4-methylthiazole-2-carboxylate. Reaction R12026: NAD+ + Glycine + Hydrogen sulfide <=> Nicotinamide + ADP-5-ethyl-4-methylthiazole-2-carboxylate + 3 H2O [EC 2.4.2.59]. Catalysed by sulfide-dependent adenosine diphosphate thiazole synthase (thi4, K22699).
2) ADP-5-ethyl-4-methylthiazole-2-carboxylate => 2-(2-Carboxy-4-methylthiazol-5-yl)ethyl phosphate. Reaction R10711, as in step 2 of module M00897.
3) New starting compound: Aminoimidazole ribotide => 4-Amino-2-methyl-5-(phosphooxymethyl)pyrimidine. Reaction R03472 (thiC), as in step 6 of module M00127.
4) 4-Amino-2-methyl-5-(phosphooxymethyl)pyrimidine => 4-Amino-5-hydroxymethyl-2-methylpyrimidine diphosphate. Reaction R04509 (THI20, thiD, thiDE, thiDN), as in step 7 of module M00127.
5) 4-Amino-5-hydroxymethyl-2-methylpyrimidine diphosphate + 2-(2-Carboxy-4-methylthiazol-5-yl)ethyl phosphate => Thiamin monophosphate. Reaction R10712 (thiE, thiDE, THI6, thiDN, thiN), as in step 8 of module M00127.
6) Thiamin monophosphate => Thiamin diphosphate. Reaction R00617 (thiL), as in step 9 of module M00127.

Thiamine salvage pathway, HMP/HET => TMP (module M00899)
1) 5-(2-Hydroxyethyl)-4-methylthiazole => 4-Methyl-5-(2-phosphooxyethyl)thiazole. Reaction R04448: ATP + 5-(2-Hydroxyethyl)-4-methylthiazole <=> ADP + 4-Methyl-5-(2-phosphooxyethyl)thiazole [EC 2.7.1.50]. Catalysed by hydroxyethylthiazole kinase (thiM, K00878); thiamine-phosphate diphosphorylase / hydroxyethylthiazole kinase (THI6, K14154). Genes: budding yeast THI6; Arabidopsis AT3G24030; E. coli thiM.
2) New starting compound: 4-Amino-5-hydroxymethyl-2-methylpyrimidine => 4-Amino-2-methyl-5-(phosphooxymethyl)pyrimidine. Reaction R03471: ATP + 4-Amino-5-hydroxymethyl-2-methylpyrimidine <=> ADP + 4-Amino-2-methyl-5-(phosphooxymethyl)pyrimidine [EC 2.7.1.49]. Catalysed by hydroxymethylpyrimidine/phosphomethylpyrimidine kinase / thiaminase (THI20, K00877); hydroxymethylpyrimidine/phosphomethylpyrimidine kinase (thiD, K00941); hydroxymethylpyrimidine kinase / phosphomethylpyrimidine kinase / thiamine-phosphate diphosphorylase (thiDE, K14153); hydroxymethylpyrimidine kinase / phosphomethylpyrimidine kinase / thiamine-phosphate diphosphorylase (thiDN, K21219). Genes: budding yeast THI20, THI21; Arabidopsis TH1; E. coli thiD.
3) 4-Amino-2-methyl-5-(phosphooxymethyl)pyrimidine => 4-Amino-5-hydroxymethyl-2-methylpyrimidine diphosphate. Reaction R04509 (THI20, thiD, thiDE, thiDN), as in step 7 of module M00127.
4) 4-Amino-5-hydroxymethyl-2-methylpyrimidine diphosphate + 4-Methyl-5-(2-phosphooxyethyl)thiazole => Thiamin monophosphate. Reaction R03223: 4-Amino-5-hydroxymethyl-2-methylpyrimidine diphosphate + 4-Methyl-5-(2-phosphooxyethyl)thiazole <=> Diphosphate + Thiamin monophosphate [EC 2.5.1.3]. Catalysed by thiamine-phosphate pyrophosphorylase (thiE, K00788); hydroxymethylpyrimidine kinase / phosphomethylpyrimidine kinase / thiamine-phosphate diphosphorylase (thiDE, K14153); thiamine-phosphate diphosphorylase / hydroxyethylthiazole kinase (THI6, K14154); hydroxymethylpyrimidine kinase / phosphomethylpyrimidine kinase / thiamine-phosphate diphosphorylase (thiDN, K21219); thiamine-phosphate diphosphorylase (thiN, K21220). Genes: budding yeast THI6; Arabidopsis TH1; E. coli thiE.

Further reactions
  Thiamin diphosphate => Thiamin monophosphate. Reaction R00615: Thiamin diphosphate + H2O <=> Thiamin monophosphate + Orthophosphate [EC 3.6.1.15, 3.6.1.-]. Catalysed by nucleoside-triphosphatase (NTPCR, K06928); ribosome biogenesis GTPase / thiamine phosphate phosphatase (rsgA, engC, K06949). Genes: human NTPCR; Arabidopsis AT5G66005, emb1688; E. coli rsgA.
  Thiamin diphosphate => Thiamin triphosphate. Reaction R00616: ATP + Thiamin diphosphate <=> ADP + Thiamin triphosphate [EC 2.7.4.15]. Enzyme: thiamine-diphosphate kinase.
  Thiamin triphosphate => Thiamin diphosphate. Reaction R00618: Thiamin triphosphate + H2O <=> Thiamin diphosphate + Orthophosphate [EC 3.6.1.28]. Catalysed by thiamine-triphosphatase (THTPA, K05307). Genes: human THTPA.
  Thiamin diphosphate => Thiamin triphosphate. Reaction R11319: Thiamin diphosphate + ADP <=> Thiamin triphosphate + AMP [EC 2.7.4.3]. Catalysed by adenylate kinase (adk, AK, K00939). Genes: human 100507855, AK7, AK8, AK1, AK2, AK4, AK5, 390877; budding yeast ADK1; Arabidopsis ADK, AT2G39270, AT3G01820, AT5G35170, AMK2, AT5G50370, ADK1; E. coli adk.
  Thiamine => Thiamine aldehyde. Reaction R00033: Thiamine + Oxygen <=> Hydrogen peroxide + Thiamine aldehyde [EC 1.1.3.23]. Enzyme: thiamine oxidase.
  Thiamine aldehyde => Thiamine acetic acid. Reaction R00072: Thiamine aldehyde + Oxygen + H2O <=> Hydrogen peroxide + Thiamine acetic acid [EC 1.1.3.23]. Enzyme: thiamine oxidase.
  Thiamine => 4-Amino-5-hydroxymethyl-2-methylpyrimidine + 5-(2-Hydroxyethyl)-4-methylthiazole. Reaction R02133: Thiamine + H2O <=> 4-Amino-5-hydroxymethyl-2-methylpyrimidine + 5-(2-Hydroxyethyl)-4-methylthiazole + H+ [EC 3.5.99.2]. Catalysed by hydroxymethylpyrimidine/phosphomethylpyrimidine kinase / thiaminase (THI20, K00877); thiaminase (transcriptional activator TenA) (tenA, K03707). Genes: budding yeast THI20, THI21.
  Thiamine => Thiamin monophosphate. Reaction R02134: ATP + Thiamine <=> ADP + Thiamin monophosphate [EC 2.7.1.89]. Catalysed by thiamine kinase (thiK, K07251). Genes: E. coli thiK.
  Thiamine => 5-(2-Hydroxyethyl)-4-methylthiazole. Reaction R02863: Thiamine + Pyridine <=> Heteropyrithiamine + 5-(2-Hydroxyethyl)-4-methylthiazole [EC 2.5.1.2]. Catalysed by thiamine pyridinylase (K10811).
  Reaction R11314: Thiamine <=> N-Formyl-4-amino-5-aminomethyl-2-methylpyrimidine. Non-enzymatic.
  N-Formyl-4-amino-5-aminomethyl-2-methylpyrimidine => 4-Amino-5-aminomethyl-2-methylpyrimidine. Reaction R11313: N-Formyl-4-amino-5-aminomethyl-2-methylpyrimidine + H2O <=> 4-Amino-5-aminomethyl-2-methylpyrimidine + Formate [EC 3.5.1.-]. Catalysed by formylaminopyrimidine deformylase (ylmB, K20895); formylaminopyrimidine deformylase / aminopyrimidine aminohydrolase (TENA_E, K20896). Genes: Arabidopsis AT3G16990.
  4-Amino-5-aminomethyl-2-methylpyrimidine => 4-Amino-5-hydroxymethyl-2-methylpyrimidine. Reaction R09993: 4-Amino-5-aminomethyl-2-methylpyrimidine + H2O <=> 4-Amino-5-hydroxymethyl-2-methylpyrimidine + Ammonia [EC 3.5.99.2, 3.5.99.-]. Catalysed by hydroxymethylpyrimidine/phosphomethylpyrimidine kinase / thiaminase (THI20, K00877); thiaminase (transcriptional activator TenA) (tenA, K03707); formylaminopyrimidine deformylase / aminopyrimidine aminohydrolase (TENA_E, K20896); thiamine phosphate phosphatase / amino-HMP aminohydrolase (TH2, K22911). Genes: budding yeast THI20, THI21; Arabidopsis AT3G16990, AT5G32470.
  D-Glyceraldehyde 3-phosphate + Pyruvate => 1-Deoxy-D-xylulose 5-phosphate. Reaction R05636: Pyruvate + D-Glyceraldehyde 3-phosphate <=> 1-Deoxy-D-xylulose 5-phosphate + CO2 [EC 2.2.1.7]. Catalysed by 1-deoxy-D-xylulose-5-phosphate synthase (dxs, K01662). Genes: Arabidopsis DXPS1, CLA1, DXPS3; E. coli dxs.
  [Enzyme]-cysteine + L-Cysteine => [Enzyme]-S-sulfanylcysteine. Reaction R07460: [Enzyme]-cysteine + L-Cysteine <=> [Enzyme]-S-sulfanylcysteine + L-Alanine [EC 2.8.1.7]. Catalysed by cysteine desulfurase (iscS, NFS1, K04487). Genes: human NFS1; budding yeast NFS1; Arabidopsis NFS1; E. coli iscS.

Modules
  Thiamine biosynthesis, prokaryotes, AIR (+ DXP/tyrosine) => TMP/TPP (M00127)
  Thiamine biosynthesis, archaea, AIR (+ NAD+) => TMP/TPP (M00896)
  Thiamine biosynthesis, plants, AIR (+ NAD+) => TMP/thiamine/TPP (M00897)
  Thiamine biosynthesis, pyridoxal-5P => TMP/thiamine/TPP (M00898)
  Thiamine salvage pathway, HMP/HET => TMP (M00899)
  Thiamine biosynthesis, prokaryotes, AIR (+ DXP/glycine) => TMP/TPP (M00895)

Related pathways
  Glycolysis / Gluconeogenesis (map00010)
  Purine metabolism (map00230)
  Glycine, serine and threonine metabolism (map00260)
  Cysteine and methionine metabolism (map00270)
  Phenylalanine, tyrosine and tryptophan biosynthesis (map00400)
  Vitamin B6 metabolism (map00750)

Cross-references
  GO: 0006772

References
  Kawasaki Y et al. Biosynthesis of hydroxymethylpyrimidine pyrophosphate in Saccharomyces cerevisiae. Curr Genet 47:156-62 (2005) doi:10.1007/s00294-004-0557-x
  Park JH et al. Biosynthesis of the thiazole moiety of thiamin pyrophosphate (vitamin B1). Biochemistry 42:12430-8 (2003) doi:10.1021/bi034902z
  Begley TP et al. Thiamin biosynthesis: still yielding fascinating biological chemistry. Biochem Soc Trans 40:555-60 (2012) doi:10.1042/BST20120084
  Wightman R and Meacock PA. The THI5 gene family of Saccharomyces cerevisiae: distribution of homologues among the hemiascomycetes and functional redundancy in the aerobic biosynthesis of thiamin from pyridoxine. Microbiology 149:1447-60 (2003) doi:10.1099/mic.0.26194-0
  Chatterjee A et al. Saccharomyces cerevisiae THI4p is a suicide thiamine thiazole synthase. Nature 478:542-6 (2011) doi:10.1038/nature10503
  Jurgenson CT et al. The structural and biochemical foundations of thiamin biosynthesis. Annu Rev Biochem 78:569-603 (2009) doi:10.1146/annurev.biochem.78.072407.102340
  PubMed ids linked to this entry: 12777485, 14567704, 15614489, 19348578, 22031445, 22616866
